Pyridine oxide (cpd26414) in ModelSEED biochemistry

formula C5H5NO, charge 0, mass 95.0; SMILES [O-][n+]1ccccc1; InChIKey ILVXOBCQQYKLDS-UHFFFAOYSA-N

Synonyms: PY N-oxide; Pyridine, 1-oxide; pyridine 1-oxide; pyridine N-oxide perchlorate; pyridine N-oxide; pyridine-1-oxide; pyridine-N-oxide

MetaCyc CPD0-2087; ChEBI 29136

Formed in:
- H2O2 + Pyridine => H2O + Pyridine oxide (rxn49715)
Consumed in:
- H+ [inside] + Pyridine oxide [outside] + Menaquinols [inside] <=> H2O [outside] + H+ [outside] + Pyridine [outside] + Menaquinones [inside] (rxn58584)
- H+ [outside] + 2 e- [inside] + Pyridine oxide [outside] <=> H2O [outside] + Pyridine [outside] (rxn59149)